MNXR103341: Putrescine transport in via proton antiport irreversible

Reaction: PMF (MNXM01) [side 1] + putrescine (MNXM118) [side 2] = PMF (MNXM01) [side 2] + putrescine (MNXM118) [side 1]
Mass and charge balanced. Transport between compartments.
Compounds:
- PMF (MNXM01; mnx:PMF), H, charge 1, SMILES [H+]
- putrescine (MNXM118; chebi:326268), C4H14N2, charge 2, SMILES [NH3+]CCCC[NH3+]

The same reaction in each source database:
- BiGG PTRCt3i (Putrescine transport in via proton antiport irreversible): Putrescine [cytosol] + H+ [extracellular] = H+ [cytosol] + Putrescine [extracellular]
- BiGG PTRCthr (Putrecine:proton antiporter (reversible), chloroplast): H+ [cytosol] + Putrescine [chloroplast] = Putrescine [cytosol] + H+ [chloroplast]
- MetaCyc TRANS-RXN-425 (putrescine:proton antiport): putrescine [inside] + H+ [outside] <=> putrescine [outside] + H+ [inside]
- ModelSEED rxn13392 (putrescine transport in via proton antiport, irreversible; PTRCt3i; putrecine:proton antiporter (reversible)): H+ [inside] + Putrescine [outside] = H+ [outside] + Putrescine [inside]
- ModelSEED rxn34402 (putrecine:proton antiporter (reversible), chloroplast; R_PTRCthr; putrecine:proton antiporter (reversible); putrescine transport in via proton antiport, irreversible): H+ [outside] + Putrescine [inside] = H+ [inside] + Putrescine [outside]
